MNXR193000: ribonucleoside-triphosphate reductase (thioredoxin)

Reaction: dATP (MNXM286) + an oxidized thioredoxin (MNXM729078) + H2O (WATER) = ATP (MNXM3) + a reduced thioredoxin (MNXM741335)
Mass and charge balanced.
EC numbers: 1.17.4.2 (ribonucleoside-triphosphate reductase (thioredoxin))

The same reaction in each source database:
- MetaCyc RXN-21262: dATP + an oxidized thioredoxin + H2O <= ATP + a reduced thioredoxin
